Pathway figure: A hypothetical mechanism for the fimasartan attenuation of NLRP3 inflammasome activation in response to ICH
Paper: Pretreatment with low-dose fimasartan ameliorates NLRP3 inflammasome-mediated neuroinflammation and brain injury after intracerebral hemorrhage. Xiuli Yang, et al. Exp Neurol. 2018 Dec;310:22-32. PMC6203658, F8
Candidate Homo sapiens genes, from OCR of the figure and alias matching: IL18, TNF, NFKB1

Caption: A hypothetical mechanism for the fimasartan attenuation of NLRP3 inflammasome activation in response to ICH. Intracerebral hemorrhage (ICH) induces the inflammatory response of microglia via activating 2 signals. The priming signal, that is the NF-κB pathway, releases the cytokines pro-IL-1β and TNFα. The second signal assembles the NLRP3 inflammasome and cleaves caspase-1 into the active form, which subsequently promotes the pro-IL-1β into the maturation IL-1β. Pretreatment with low-dose fimasartan reduces the secondary damage induced by acute ICH via downregulating the activation of the two signals.
